Pentazocine
KEGG compound C07421

[Properties]
* Formula: C19H27NO
* Exact mass: 285.2093
* Mol weight: 285.42

[Comment]
* Same as: D00498

[Cross-references]
* CAS: 359-83-1
* PubChem: 9625
* ChEBI: 7982
* J-GLOBAL: J252.834G
